Reaction: Cholesterol-Ester-Hexecose (MNXM1092263) + H2O (WATER) = cholesterol (MNXM726122) + (17Z)-hexacosenoate (MNXM741114)
Not balanced or not checked.
Compounds:
- Cholesterol-Ester-Hexecose (MNXM1092263; biggM:M01497)
- H2O (WATER; mnx:WATER), H2O, charge 0, SMILES [H]O[H]
- cholesterol (MNXM726122; chebi:16113), C27H46O, charge 0, SMILES CC(C)CCC[C@@H](C)[C@H]1CC[C@H]2[C@@H]3CC=C4C[C@@H](O)CC[C@]4(C)[C@H]3CC[C@]12C
- (17Z)-hexacosenoate (MNXM741114; chebi:77221), C26H49O2, charge -1, SMILES CCCCCCCC/C=C\CCCCCCCCCCCCCCCC(=O)[O-]

The same reaction in each source database:
- BiGG: H+ + Chsterol c + 17Z-Hexacosenoic Acid = H2O H2O + Cholesterol-Ester-Hexecose

Names: Steryl-Ester Acylhydrolase

Source identifiers: BiGG HMR_3719
MetaNetX MNXR158796
